CPD-1108 (cpd22880) in ModelSEED biochemistry

formula C11H15O16P2R2, charge -3; SMILES *C(=O)OC[C@H](COP(=O)([O-])O[C@H]1[C@H](O)[C@@H](O)[C@H](OP(=O)([O-])[O-])[C@@H](O)[C@H]1O)OC(*)=O

Synonyms: PtdIns4P; a 1-phosphatidyl-1D-myo-inositol 4-phosphate

MetaCyc CPD-1108

Formed in:
- ATP + L-1-phosphatidyl-inositols <=> ADP + H+ + CPD-1108 (rxn16850, EC 2.7.1.67)
- H2O + PHOSPHATIDYL-MYO-INOSITOL-45-BISPHOSPHA <=> Phosphate + CPD-1108 (rxn20580, EC 3.1.3.36)
- H2O + 1-PHOSPHATIDYL-1D-MYO-INOSITOL-34-BISPH <=> Phosphate + CPD-1108 (rxn21250, EC 3.1.3.67)
Consumed in:
- ATP + CPD-1108 <=> ADP + H+ + 1-PHOSPHATIDYL-1D-MYO-INOSITOL-34-BISPH (rxn17671, EC 2.7.1.154)
- ATP + CPD-1108 <=> ADP + H+ + PHOSPHATIDYL-MYO-INOSITOL-45-BISPHOSPHA (rxn17676, EC 2.7.1.68)
- H2O + CPD-1108 <=> Phosphate + L-1-phosphatidyl-inositols (rxn21262, EC 3.1.3.-)
- H2O + CPD-1108 <=> H+ + Inositol 1,4-bisphosphate + 1,2-Diacyl-sn-glycerol (rxn23591, EC 3.1.4.11)